Organism: Homo sapiens

Receptors in cell-cell communication lists:
1. SEMA5A (Semaphorin-5A): listed by Baccin 2019 (via LIANA)

Ligand: MET+PLXNB3